MNXR107694: androstenedione,reduced-adrenal-ferredoxin:oxygen oxidoreductase (11-hydroxylating)

Reaction: 2 an oxidized adrenodoxin (MNXM1195) + 11beta-hydroxyandrost-4-ene-3,17-dione (MNXM2593) + H2O (WATER) = 2 H(+) (MNXM1) + androst-4-ene-3,17-dione (MNXM730402) + O2 (MNXM735438) + 2 a reduced  adrenodoxin (MNXM804)
Mass and charge balanced.
Compounds:
- an oxidized adrenodoxin (MNXM1195; metacycM:Oxidized-adrenal-ferredoxins), Fe2S2*8, charge 2, SMILES [*][*][Fe+3]1([*][*])[S-2][Fe+3]([*][*])([*][*])[S-2]1
- 11beta-hydroxyandrost-4-ene-3,17-dione (MNXM2593; chebi:27967), C19H26O3, charge 0, SMILES C[C@]12CCC(=O)C=C1CC[C@@H]1[C@@H]2[C@@H](O)C[C@]2(C)C(=O)CC[C@@H]12
- H2O (WATER; mnx:WATER), H2O, charge 0, SMILES [H]O[H]
- H(+) (MNXM1; mnx:PROTON), H, charge 1, SMILES [H+]
- androst-4-ene-3,17-dione (MNXM730402; chebi:16422), C19H26O2, charge 0, SMILES C[C@]12CCC(=O)C=C1CC[C@@H]1[C@@H]2CC[C@]2(C)C(=O)CC[C@@H]12
- O2 (MNXM735438; chebi:15379), O2, charge 0, SMILES O=O
- a reduced  adrenodoxin (MNXM804; metacycM:Reduced-adrenal-ferredoxins), Fe2S2*8, charge 1, SMILES [*][*][Fe+2]1([*][*])[S-2][Fe+3]([*][*])([*][*])[S-2]1
EC numbers: 1.14.15.4 (steroid 11beta-monooxygenase)

The same reaction in each source database:
- KEGG R02725 (androstenedione,reduced-adrenal-ferredoxin:oxygen oxidoreductase (11-hydroxylating)): 2 Reduced adrenal ferredoxin + Androstenedione + Oxygen + 2 H+ <=> 11beta-Hydroxyandrost-4-ene-3,17-dione + 2 Oxidized adrenal ferredoxin + H2O
- MetaCyc RXN-21980: androstenedione + 2 a reduced  adrenodoxin + dioxygen + 2 H+ => 11beta-hydroxyandrostenedione + H2O + 2 an oxidized adrenodoxin
